EC 7.2.2.13: Na+/K+-exchanging ATPase (BRENDA) (part 1 of 12)
Reaction: ATP + H2O + Na+[side 1] + K+[side 2] = ADP + phosphate + Na+[side 2] + K+[side 1]
Class: Translocases > Catalysing the translocation of inorganic cations > Linked to the hydrolysis of a nucleoside triphosphate
Synonyms: EC 3.6.1.3, (Na+,K+)-activated ATPase, sodium pump, Na,K-Pump, EC 3.6.1.37, (Na+ + K+)-activated ATPase, (Na+ + K+)-ATPase, Na+,K+-ATPase, Na,K-activated ATPase, (Na+-K+)-ATPase, Na+/K+ ATPase, Na,K-ATPase, SNaK1, Na+-K+ pump, Na+,K+-pump, Na+,K+-adenosine triphosphatase, Na(+)-K(+)-exchanging ATPase, Na,K-adenosine triphosphatase, Na,K pump, Na/K-ATPase, Na/K pump, Na-K-ATPase, Na+-K+ ATPase, Na+/K+ pump, Na+-K+-ATPase, E.C.3.6.1.37, Na+,K+ pump, Na+/K+-ATPase, Na+-K+-ATPase alpha2-isoform, Na+ pump, Na+-K+ pump alpha1-isoform, Na+-K+ pump alpha2-isoform, Na+-K+-pump, sodium/potassium ATPase, Na+, K+-ATPase, Na, K-ATPase, NKA, sodium-potassium pump, Na+/K+ -ATPase, (Na+, K+)-ATPase, (Na+, K+)-dependent ATPase, Na+K+ATPase, renal sodium-potassium pump, Na+, K+ -ATPase, Nkaalpha protein, Na+K+-ATPase, atp1a1a, nkaalpha1, nkaalpha3a, nkaalpha3b, ATP1a1, Na pump, ATPalpha, alpha2Na+/K+-ATPase, sodium potassium adenosinetriphosphatase
BRENDA pathways: degradation of aromatic, nitrogen containing compounds
KEGG pathways: Aminobenzoate degradation; Microbial metabolism in diverse environments

Protein:
- Cavia porcellus, Cyprinus carpio, Rattus norvegicus, Anopheles arabiensis, Anopheles gambiae, Anopheles stephensi, Bactrocera correcta, Manduca sexta, Zeugodacus cucumis, Homo sapiens, Mus musculus, Macrobrachium rosenbergii, Ovis aries, Tetronarce californica, Electrophorus electricus, Mammalia, shark, Bos taurus, Canis lupus familiaris, dogfish, Oryctolagus cuniculus, Sus scrofa, Cheloniidae, Frog, Gallus gallus, Rhinella marina, Notothenia angustata, Trematomus bernacchii, Sparus aurata, Schistosoma mansoni, Lumbricus terrestris, Lithobates catesbeianus, Carassius carassius, Canis lupus, Clibanarius vittatus, Callinectes ornatus, Macrobrachium amazonicum, Danio rerio, Callinectes sapidus, Xenopus laevis, Callinectes danae, Salmo salar, Caenorhabditis elegans, Clarias batrachus, Felis catus, Bombyx mori, Anguilla japonica, Takifugu obscurus, Xiphopenaeus kroyeri, Oreochromis niloticus, Drosophila melanogaster, Luciobarbus capito, Cardisoma guanhumi [Post 1965, Shimura 1998, Brodsky 1990, Emery 1995, Vasarhelyi 1998, Dobretsov 1996, Wilder 2000, Zushi 1998, Peluffo 2000, Ver 1995, Rettinger 1996, Robinson 1979, Schuurman 1981, Schneider 1988, Jorgensen 1988, Mayahara 1988, Skou 1988, Peter 1972, Sweadner 1989, Deguchi 1977, Hara 1986, Akera 1971, Fortes 1973, Cortas 1971, Clarke 2003]
- further papers [Humphrey 2002, Su 2004, Tadini-Buoninsegni 2003, Guynn 2002, de Lima Santos 2003, Streck 2002, Segall 2001, Horisberger 2004, Almansa 2001, Hakansson 2003, Skelly 2001, Petrushanko 2006, Peluffo 2004a, Gao 2005, Volkov 2006, Liang 2006, White 2006, Wang Xue 2005, Lee 2005, Peluffo 2004b, Capendeguy 2005, William 2005, Martin 2005, Vinciguerra 2005, Morrill 2005]
- further papers [Liu 2006, Despa 2007, Feldmann 2007, Vornanen 2006, Dempski 2008, Mimura 2008, Pocas 2006, Bondarenko 2006, Swift 2007, Goncalves 2006, Garcon 2007, Santos 2007, Cortes 2006, Lifshitz 2006, Beevers 2007, Cibrian-Uhalte 2007, Li 2006, Richards 2007, Harada 2006, Viola 2007, Kimura 2007, Liu 2007, Reyes 2006, Zhang 2009a, Chen 2009]
- further papers [Benziane 2008, Musch 2008, Juel 2009, Kasturi 2008, Zavareh 2008, Belli 2009, Silva 2008, McCormick 2008, Duerr 2009, Zhang 2009b, Nordsborg 2008, Ghosh 2009, Doi 2008, Pereyra-Alfonso 2008, Duefer 2009, Garcia 2009, Desfrere 2009, Radzyukevich 2009, Mehter 2009, Pedersen 2010, Chen 2010, Benziane 2009, Ochiai 2009, Takada 2009, Ribeiro 2009]
- further papers [Lima 2009, Maiti 2009, Feng 2011, Zhang 2010, Xie 2010, Liu 2009, Sapia 2010, Piacente 2009, Perez-Gomez 2010, Yang 2009, Garcia 2010, Sopjani 2010, Sopjani 2011, Homareda 2010, Teranishi 2010, Kristensen 2010, Padilla-Benavides 2010, Li 2014, Panin 2014, Holm 2015, Galva 2012, Doganli 2012, Petrovic 2013, Franca 2013, Leone 2015]

References:
[Post 1965] Post, R.L.; Sen, A.K.; Rosenthal, A.S. A phosphorylated intermediate in adenosine triphosphate-dependent sodium potassium transport across kidney membranes (1965), J. Biol. Chem., 240, 1437-1445.
[Shimura 1998] Shimura, M.; Tamai, M.; Akaike, N. Characterization of the electrogenic Na+-K+ pump in horizontal cells isolated from the carp retina (1998), Neuroscience, 86, 233-240.
[Brodsky 1990] Brodsky, J.L.; Guidotti, G. Hydrolytic properties of the (Na+,K+)-ATPase isoenzymes for beta-(2-furyl)acryloyl phosphate. A pseudosubstrate for the sodium pump (1990), Biochem. Biophys. Res. Commun., 172, 1055-1059.
[Emery 1995] Emery, A.M.; Ready, P.D.; Billingsley, P.F.; Djamgoz, M.B.A. A single isoform of the Na+/K+-ATPase alpha-subunit in diptera: evidence from characterization of the first extracellular domain (1995), Insect Mol. Biol., 4, 179-192.
[Vasarhelyi 1998] Vasarhelyi, B.;Ver, A.; Nobilis, A.; Szabo, T.; Tulassay, T. Functional and structural properties of Na+/K+-ATPase enzyme in neonatal erythrocytes (1998), Eur. J. Clin. Invest., 28, 543-545.
[Dobretsov 1996] Dobretsov, M.; Stimers, J.R. Characterization of the Na/K pump current in N20-1 oligodendrocytes (1996), Brain Res., 724, 103-111.
[Wilder 2000] Wilder, M.N.; Huong, D.T.T.; Atmomarsono, M.; Hien, T.T.T.; Phu, T.Q.; Yang, W.J. Characterization of Na/K-ATPase in Macrobrachium rosenbergii and the effect of changing salinity on enzymatic activity (2000), Comp. Biochem. Physiol. A, 125, 377-388.
[Zushi 1998] Zushi, I.; Shimura, M.; Tamai, M.; Kakazu, Y.; Akaike, N. Characterization of the electrogenic Na+-K+ pump in bipolar cells isolated from carp retina (1998), Neuropharmacology, 37, 1053-1061.
[Peluffo 2000] Peluffo, R.D.; Arguello, J.M.; Berlin, J.R. The role of Na,K-ATPase alpha subunit serine 775 and glutamate 779 in determining the extracellular K+ and membrane potential-dependent properties of the Na,K-pump (2000), J. Gen. Physiol., 116, 47-59.
[Ver 1995] Ver, A.; Csermely, P.; Banyasz, T.; Kovacs, T.; Somogyi, J. Alterations in the properties and isoform ratios of brain Na+/K+-ATPase in streptozotocin diabetic rats (1995), Biochim. Biophys. Acta, 1237, 143-150.
[Rettinger 1996] Rettinger, J. Characteristics of Na+/K+-ATPase mediated proton current in Na+ and K+-free extracellular solutions. Indications for kinetic similarities between H+/K+-ATPase and Na+/K+-ATPase (1996), Biochim. Biophys. Acta, 1282, 207-215.
[Robinson 1979] Robinson, J.D.; Flashner, M.S. The (Na+ + K+)-activated ATPase. Enzymic and transport properties (1979), Biochim. Biophys. Acta, 549, 145-176.
[Schuurman 1981] Schuurman, F.; Stekhoven, F.; Bonting, S.L. Transport adenosine triphosphatases: properties and functions (1981), Physiol. Rev., 61, 1-76.
[Schneider 1988] Schneider, J.W.; Mercer, R.W.; Benz, E.J.; Levenson, R. Molecular cloning of Na+,K+-ATPase alpha subunit gene using antibody probes (1988), Methods Enzymol., 156, 379-392.
[Jorgensen 1988] Jorgensen, P.L. Purification of Na+,K+-ATPase: enzyme sources, preparative problems, and preparation from mammalian kidney (1988), Methods Enzymol., 156, 29-43.
[Mayahara 1988] Mayahara, H.; Ogawa, K. Histochemical localization of Na+,K+-ATPase (1988), Methods Enzymol., 156, 417-430.
[Skou 1988] Skou, J.C. Overview: the Na,K-pump (1988), Methods Enzymol., 156, 1-25.
[Peter 1972] Peter, H.W.; Wolf, H.U. Kinetics of (Na+,K+)-ATPase of human erythrocyte membranes. I. Activation by Na+ and K+ (1972), Biochim. Biophys. Acta, 290, 300-309.
[Sweadner 1989] Sweadner, K.J. Isozymes of the Na+/K+-ATPase (1989), Biochim. Biophys. Acta, 988, 185-220.
[Deguchi 1977] Deguchi, N.; Jorgensen, P.L.; Maunsbach, A.B. Ultrastructure of the sodium pump. Comparison of thin sectioning, negative staining, and freeze-fracture of purified, membrane-bound (Na+,K+)-ATPase (1977), J. Cell Biol., 75, 619-634.
[Hara 1986] Hara, Y.; Yamada, J.; Nakao, M. Proton transport catalyzed by the sodium pump. Ouabain-sensitive ATPase activity and the phosphorylation of Na,K-ATPase in the absence of sodium ions (1986), J. Biochem., 99, 531-539.
[Akera 1971] Akera, T. Quantitative aspects of the interaction between ouabain and (Na+ + K+)-activated ATPase in vitro (1971), Biochim. Biophys. Acta, 249, 53-62.
[Fortes 1973] Fortes, P.A.G.; Ellory, J.C.; Lew, V.L. Suramin: a potent ATPase inhibitor acts on the inside surface of the sodium pump (1973), Biochim. Biophys. Acta, 318, 262-272.
[Cortas 1971] Cortas, N.; Walser, M. (Na+ -K+)-activated ATPase in isolated mucosal cells of toad bladder (1971), Biochim. Biophys. Acta, 249, 181-187.
[Clarke 2003] Clarke, R.J.; Humphrey, P.A.; Lupfert, C.; Apell, H.J.; Cornelius, F. Kinetic investigations of the mechanism of the rate-determining step of the Na+,K+-ATPase pump cycle (2003), Ann. N. Y. Acad. Sci., 986, 159-162.
[Humphrey 2002] Humphrey, P.A.; Lupfert, C.; Apell, H.J.; Cornelius, F.; Clarke, R.J. Mechanism of the rate-determining step of the Na(+),K(+)-ATPase pump cycle (2002), Biochemistry, 41, 9496-9507.
[Su 2004] Su, P.; Scheiner-Bobis, G. Lys691 and Asp714 of the Na+/K+-ATPase a subunit are essential for phosphorylation, dephosphorylation, and enzyme turnover (2004), Biochemistry, 43, 4731-4740.
[Tadini-Buoninsegni 2003] Tadini-Buoninsegni, F.; Nassi, P.; Nediani, C.; Dolfi, A.; Guidelli, R. Investigation of Na(+),K(+)-ATPase on a solid supported membrane: the role of acylphosphatase on the ion transport mechanism (2003), Biochim. Biophys. Acta, 1611, 70-80.
[Guynn 2002] Guynn, S.; Dowd, F.; Petzel, D. Characterization of gill Na/K-ATPase activity and ouabain binding in Antarctic and New Zealand nototheniid fishes (2002), Comp. Biochem. Physiol. A, 131, 363-374.
[de Lima Santos 2003] de Lima Santos, H.; Ciancaglini, P. Kinetic characterization of Na,K-ATPase from rabbit outer renal medulla: properties of the (alpha beta)(2) dimer (2003), Comp. Biochem. Physiol. B, 135, 539-549.
[Streck 2002] Streck, E.L.; Zugno, A.I.; Tagliari, B.; Sarkis, J.J.; Wajner, M.; Wannmacher, C.M.; Wyse, A.T. On the mechanism of the inhibition of Na(+), K(+)-ATPase activity caused by homocysteine (2002), Int. J. Dev. Neurosci., 20, 77-81.
[Segall 2001] Segall, L.; Daly, S.E.; Blostein, R. Mechanistic basis for kinetic differences between the rat alpha 1, alpha 2, and alpha 3 isoforms of the Na,K-ATPase (2001), J. Biol. Chem., 276, 31535-31541.
[Horisberger 2004] Horisberger, J.D.; Kharoubi-Hess, S.; Guennoun, S.; Michielin, O. The Fourth Transmembrane Segment of the Na,K-ATPase a Subunit: A systematic mutagenesis study (2004), J. Biol. Chem., 279, 29542-29550.
[Almansa 2001] Almansa, E.; Sanchez, J.J.; Cozzi, S.; Casariego, M.; Cejas, J.; Diaz, M. Segmental heterogeneity in the biochemical properties of the Na+-K+-ATPase along the intestine of the gilthead seabream (Sparus aurata L.) (2001), J. Comp. Physiol. B, 171, 557-567.
[Hakansson 2003] Hakansson, K.O. The crystallographic structure of Na,K-ATPase N-domain at 2.6A resolution (2003), J. Mol. Biol., 332, 1175-1182.
[Skelly 2001] Skelly, P.J.; Dougan, P.M.; Maule, A.; Day, T.A.; Shoemaker, C.B. Cloning and characterization of a muscle isoform of a Na,K-ATPase alpha subunit (SNaK1) from Schistosoma mansoni (2001), Parasitology, 123, 277-284.
[Petrushanko 2006] Petrushanko, I.; Bogdanov, N.; Bulygina, E.; Grenacher, B.; Leinsoo, T.; Boldyrev, A.; Gassmann, M.; Bogdanova, A. Na-K-ATPase in rat cerebellar granule cells is redox sensitive (2006), Am. J. Physiol. Regul. Integr. Comp. Physiol., 290, R916-925.
[Peluffo 2004a] Peluffo, R.D. Effect of ADP on Na(+)-Na(+) exchange reaction kinetics of Na,K-ATPase (2004), Biophys. J., 87, 883-898.
[Gao 2005] Gao, J.; Wang, W.; Cohen, I.S.; Mathias, R.T. Transmural gradients in Na/K pump activity and [Na+]I in canine ventricle (2005), Biophys. J., 89, 1700-1709.
[Volkov 2006] Volkov, E.M.; Sabirova, A.R.; Nurullin, L.F.; Grishin, S.N.; Zefirov, A.L. Effect of GABAergic and adrenergic agents on activity of Na+/K+ pump and Cl--cotransport in somatic muscle cells of earthworm Lumbricus Terrestris (2006), Bull. Exp. Biol. Med., 141, 633-635.
[Liang 2006] Liang, M.; Cai, T.; Tian, J.; Qu, W.; Xie, Z.J. Functional characterization of Src-interacting Na/K-ATPase using RNA interference assay (2006), J. Biol. Chem., 281, 19709-19719.
[White 2006] White, C.; Hamilton, E.; Garcia, A.; Rasmussen, H. PKA inhibits the Na+-K+pump in cadiac myocytes via superoxide (2006), J. Mol. Cell. Cardiol., 41, 744-745.
[Wang Xue 2005] Wang Xue, Q.; Yu Shan, P. Novel regulation of Na, K-ATPase by Src tyrosine kinases in cortical neurons (2005), J. Neurochem., 93, 1515-1523.
[Lee 2005] Lee, S.Y.; Lee, C.O. Inhibition of Na+-K+ pump and L-type Ca2+ channel by glibenclamide in guinea pig ventricular myocytes (2005), J. Pharmacol. Exp. Ther., 312, 61-68.
[Peluffo 2004b] Peluffo, R.D.; Hara, Y.; Berlin, J.R. Quaternary organic amines inhibit Na,K pump current in a voltage-dependent manner: direct evidence of an extracellular access channel in the Na,K-ATPase (2004), J. Gen. Physiol., 123, 249-263.
[Capendeguy 2005] Capendeguy, O.; Horisberger, J.D. The role of the third extracellular loop of the Na+,K+-ATPase alpha subunit in a luminal gating mechanism (2005), J. Physiol., 565, 207-218.
[William 2005] William, M.; Vien, J.; Hamilton, E.; Garcia, A.; Bundgaard, H.; Clarke Ronald, J.; Rasmussen Helge, H. The nitric oxide donor sodium nitroprusside stimulates the Na+-K+ pump in isolated rabbit cardiac myocytes (2005), J. Physiol., 565, 815-825.
[Martin 2005] Martin, D.W. Structure-function relationships in the Na+,K+-pump (2005), Semin. Nephrol., 25, 282-291.
[Vinciguerra 2005] Vinciguerra, M.; Mordasini, D.; Vandewalle, A.; Feraille, E. Hormonal and nonhormonal mechanisms of regulation of the NA,K-pump in collecting duct principal cells (2005), Semin. Nephrol., 25, 312-321.
[Morrill 2005] Morrill, G.A.; Erlichman, J.; Gutierrez-Juarez, R.; Kostellow, A.B. The steroid-binding subunit of the Na/K-ATPase as a progesterone receptor on the amphibian oocyte plasma membrane (2005), Steroids, 70, 933-945.
[Liu 2006] Liu, L.; Askari, A. Beta-subunit of cardiac Na+-K+-ATPase dictates the concentration of the functional enzyme in caveolae (2006), Am. J. Physiol. Cell Physiol., 291, C569-C578.
[Despa 2007] Despa, S.; Bers, D.M. Functional analysis of Na+/K+-ATPase isoform distribution in rat ventricular myocytes (2007), Am. J. Physiol. Cell Physiol., 293, C321-C327.
[Feldmann 2007] Feldmann, T.; Glukmann, V.; Medvenev, E.; Shpolansky, U.; Galili, D.; Lichtstein, D.; Rosen, H. Role of endosomal Na+-K+-ATPase and cardiac steroids in the regulation of endocytosis (2007), Am. J. Physiol. Cell Physiol., 293, C885-C896.
[Vornanen 2006] Vornanen, M.; Paajanen, V. Seasonal changes in glycogen content and Na+-K+-ATPase activity in the brain of crucian carp (2006), Am. J. Physiol. Regul. Integr. Comp. Physiol., 291, R1482-R1489.
[Dempski 2008] Dempski, R.E.; Lustig, J.; Friedrich, T.; Bamberg, E. Structural arrangement and conformational dynamics of the gamma subunit of the Na+/K+-ATPase (2008), Biochemistry, 47, 257-266.
[Mimura 2008] Mimura, K.; Tahara, Y.; Shinji, N.; Tokuda, E.; Takenaka, H.; Hayashi, Y. Isolation of stable (alphabeta)4-tetraprotomer from Na+/K+-ATPase solubilized in the presence of short-chain fatty acids (2008), Biochemistry, 47, 6039-6051.
[Pocas 2006] Pocas, E.S.; Lopes, D.V.; da Silva, A.J.; Pimenta, P.H.; Leitao, F.B.; Netto, C.D.; Buarque, C.D.; Brito, F.V.; Costa, P.R.; Noel, F. Structure-activity relationship of wedelolactone analogues: structural requirements for inhibition of Na+, K+ -ATPase and binding to the central benzodiazepine receptor (2006), Bioorg. Med. Chem., 14, 7962-7966.
[Bondarenko 2006] Bondarenko, A.; Sagach, V. Na+-K+-ATPase is involved in the sustained ACh-induced hyperpolarization of endothelial cells from rat aorta (2006), Br. J. Pharmacol., 149, 958-965.
[Swift 2007] Swift, F.; Tovsrud, N.; Enger, U.H.; Sjaastad, I.; Sejersted, O.M. The Na+/K+-ATPase alpha2-isoform regulates cardiac contractility in rat cardiomyocytes (2007), Cardiovasc. Res., 75, 109-117.
[Goncalves 2006] Goncalves, R.R.; Masui, D.C.; McNamara, J.C.; Mantelatto, F.L.; Garcon, D.P.; Furriel, R.P.; Leone, F.A. A kinetic study of the gill (Na+, K+)-ATPase, and its role in ammonia excretion in the intertidal hermit crab, Clibanarius vittatus (2006), Comp. Biochem. Physiol. A, 145A, 346-356.
[Garcon 2007] Garcon, D.P.; Masui, D.C.; Mantelatto, F.L.; McNamara, J.C.; Furriel, R.P.; Leone, F.A. K+ and NH+4 modulate gill (Na+,K+)-ATPase activity in the blue crab, Callinectes ornatus: Fine tuning of ammonia excretion (2007), Comp. Biochem. Physiol. A, 147A, 145-155.
[Santos 2007] Santos, L.C.; Belli, N.M.; Augusto, A.; Masui, D.C.; Leone, F.A.; McNamara, J.C.; Furriel, R.P. Gill (Na+,K+)-ATPase in diadromous, freshwater palaemonid shrimps: Species-specific kinetic characteristics and alpha-subunit expression (2007), Comp. Biochem. Physiol. A, 148A, 178-188.
[Cortes 2006] Cortes, V.F.; Veiga-Lopes, F.E.; Barrabin, H.; Alves-Ferreira, M.; Fontes, C.F. The gamma subunit of Na+, K+-ATPase: role on ATPase activity and regulatory phosphorylation by PKA (2006), Int. J. Biochem. Cell Biol., 38, 1901-1913.
[Lifshitz 2006] Lifshitz, Y.; Lindzen, M.; Garty, H.; Karlish, S.J. Functional interactions of phospholemman (PLM) (FXYD1) with Na+,K+-ATPase. Purification of alpha1/beta1/PLM complexes expressed in Pichia pastoris (2006), J. Biol. Chem., 281, 15790-15799.
[Beevers 2007] Beevers, A.J.; Kukol, A. Phospholemman transmembrane structure reveals potential interactions with Na+/K+-ATPase (2007), J. Biol. Chem., 282, 32742-32748.
[Cibrian-Uhalte 2007] Cibrian-Uhalte, E.; Langenbacher, A.; Shu, X.; Chen, J.N.; Abdelilah-Seyfried, S. Involvement of zebrafish Na+,K+ ATPase in myocardial cell junction maintenance (2007), J. Cell Biol., 176, 223-230.
[Li 2006] Li, T.; Roer, R.; Vana, M.; Pate, S.; Check, J. Gill area, permeability and Na+,K+ -ATPase activity as a function of size and salinity in the blue crab, Callinectes sapidus (2006), J. Exp. Zool. A, 305, 233-245.
[Richards 2007] Richards, K.S.; Bommert, K.; Szabo, G.; Miles, R. Differential expression of Na+/K+-ATPase alpha-subunits in mouse hippocampal interneurones and pyramidal cells (2007), J. Physiol., 585, 491-505.
[Harada 2006] Harada, K.; Lin, H.; Endo, Y.; Fujishiro, N.; Sakamoto, Y.; Inoue, M. Subunit composition and role of Na+,K+-ATPases in ventricular myocytes (2006), J. Physiol. Sci., 56, 113-121.
[Viola 2007] Viola, M.S.; Rodriguez de Lores Arnaiz, G. Brain Na+, K+-ATPase isoforms: different hypothalamus and mesencephalon response to acute desipramine treatment (2007), Life Sci., 81, 228-233.
[Kimura 2007] Kimura, T.; Allen, P.B.; Nairn, A.C.; Caplan, M.J. Arrestins and spinophilin competitively regulate Na+,K+-ATPase trafficking through association with a large cytoplasmic loop of the Na+,K+-ATPase (2007), Mol. Biol. Cell, 18, 4508-4518.
[Liu 2007] Liu, L.; Gable, M.E.; Garlid, K.D.; Askari, A. Interactions of K+ATP channel blockers with Na+/K+-ATPase (2007), Mol. Cell. Biochem., 306, 231-237.
[Reyes 2006] Reyes, N.; Gadsby, D.C. Ion permeation through the Na+,K+-ATPase (2006), Nature, 443, 470-474.
[Zhang 2009a] Zhang, Z.; Guo, H.C.; Zhang, L.N.; Wang, Y.L. Isoform-specific regulation of the Na+-K+ pump by adenosine in guinea pig ventricular myocytes (2009), Acta Pharmacol. Sin., 30, 404-412.
[Chen 2009] Chen, R.J.; Chung, T.Y.; Li, F.Y.; Lin, N.H.; Tzen, J.T. Effect of sugar positions in ginsenosides and their inhibitory potency on Na+/K+-ATPase activity (2009), Acta Pharmacol. Sin., 30, 61-69.
[Benziane 2008] Benziane, B.; Chibalin, A.V. Frontiers: skeletal muscle sodium pump regulation: a translocation paradigm (2008), Am. J. Physiol. Endocrinol. Metab., 295, E553-E558.
[Musch 2008] Musch, M.W.; Lucioni, A.; Chang, E.B. Aldosterone regulation of intestinal Na absorption involves SGK-mediated changes in NHE3 and Na+ pump activity (2008), Am. J. Physiol. Gastrointest. Liver Physiol., 295, G909-G919.
[Juel 2009] Juel, C. Na+-K+-ATPase in rat skeletal muscle: muscle fiber-specific differences in exercise-induced changes in ion affinity and maximal activity (2009), Am. J. Physiol. Regul. Integr. Comp. Physiol., 296, R125-R132.
[Kasturi 2008] Kasturi, S.; Ismail-Beigi, F. Effect of thyroid hormone on the distribution and activity of Na, K-ATPase in ventricular myocardium (2008), Arch. Biochem. Biophys., 475, 121-127.
[Zavareh 2008] Zavareh, R.B.; Lau, K.S.; Hurren, R.; Datti, A.; Ashline, D.J.; Gronda, M.; Cheung, P.; Simpson, C.D.; Liu, W.; Wasylishen, A.R.; Boutros, P.C.; Shi, H.; Vengopal, A.; Jurisica, I.; Penn, L.Z.; Reinhold, V.N.; Ezzat, S.; Wrana, J.; Rose, D.R.; Schachter, H.; Dennis, J.W.; Schimmer, A.D. Inhibition of the sodium/potassium ATPase impairs N-glycan expression and function (2008), Cancer Res., 68, 6688-6697.
[Belli 2009] Belli, N.M.; Faleiros, R.O.; Firmino, K.C.; Masui, D.C.; Leone, F.A.; McNamara, J.C.; Furriel, R.P. Na,K-ATPase activity and epithelial interfaces in gills of the freshwater shrimp Macrobrachium amazonicum (Decapoda, Palaemonidae) (2009), Comp. Biochem. Physiol. A, 152, 431-439.
[Silva 2008] Silva, E.C.; Masui, D.C.; Furriel, R.P.; Mantelatto, F.L.; McNamara, J.C.; Barrabin, H.; Leone, F.A.; Scofano, H.M.; Fontes, C.F. Regulation by the exogenous polyamine spermidine of Na,K-ATPase activity from the gills of the euryhaline swimming crab Callinectes danae (Brachyura, Portunidae) (2008), Comp. Biochem. Physiol. B, 149, 622-629.
[McCormick 2008] McCormick, S.D.; Regish, A.; ODea, M.F.; Shrimpton, J.M. Are we missing a mineralocorticoid in teleost fish? Effects of cortisol, deoxycorticosterone and aldosterone on osmoregulation, gill Na+,K+ -ATPase activity and isoform mRNA levels in Atlantic salmon (2008), Gen. Comp. Endocrinol., 157, 35-40.
[Duerr 2009] Duerr, K.L.; Tavraz, N.N.; Dempski, R.E.; Bamberg, E.; Friedrich, T. Functional significance of E2 state stabilization by specific alpha/beta-subunit interactions of Na,K- and H,K-ATPase (2009), J. Biol. Chem., 284, 3842-3854.
[Zhang 2009b] Zhang, D.; Hou, Q.; Wang, M.; Lin, A.; Jarzylo, L.; Navis, A.; Raissi, A.; Liu, F.; Man, H.Y. Na,K-ATPase activity regulates AMPA receptor turnover through proteasome-mediated proteolysis (2009), J. Neurosci., 29, 4498-4511.
[Nordsborg 2008] Nordsborg, N.; Ovesen, J.; Thomassen, M.; Zangenberg, M.; Jons, C.; Iaia, F.M.; Nielsen, J.J.; Bangsbo, J. Effect of dexamethasone on skeletal muscle Na+,K+ pump subunit specific expression and K+ homeostasis during exercise in humans (2008), J. Physiol., 586, 1447-1459.
[Ghosh 2009] Ghosh, B.; Chakraborti, T.; Kar, P.; Dey, K.; Chakraborti, S. Solubilization, purification, and reconstitution of alpha 2 beta 1 isozyme of Na+/K+ -ATPase from caveolae of pulmonary smooth muscle plasma membrane: comparative studies with DHPC, C12E8, and Triton X-100 (2009), Mol. Cell. Biochem., 323, 169-184.
[Doi 2008] Doi, M.; Iwasaki, K. Na+/K+ ATPase regulates the expression and localization of acetylcholine receptors in a pump activity-independent manner (2008), Mol. Cell. Neurosci., 38, 548-558.
[Pereyra-Alfonso 2008] Pereyra-Alfonso, S.; Del Valle Armanino, M.; Vazquez, C.; Pena, C.; Rodriguez de Lores Arnaiz, G. High-affinity neurotensin receptor is involved in phosphoinositide turnover increase by inhibition of sodium pump in neonatal rat brain (2008), Neurochem. Res., 33, 2206-2213.
[Duefer 2009] Duefer, M.; Haspel, D.; Krippeit-Drews, P.; Aguilar-Bryan, L.; Bryan, J.; Drews, G. Activation of the Na+/K+-ATPase by insulin and glucose as a putative negative feedback mechanism in pancreatic beta-cells (2009), Pflugers Arch., 457, 1351-1360.
[Garcia 2009] Garcia, D.G.; Bianco, E.M.; Santos, M.D.; Pereira, R.C.; Faria, M.V.; Teixeira, V.L.; Burth, P. Inhibition of mammal Na(+)K(+)-ATPase by diterpenes extracted from the Brazilian brown alga Dictyota cervicornis (2009), Phytother. Res., 23, 943-947.
[Desfrere 2009] Desfrere, L.; Karlsson, M.; Hiyoshi, H.; Malmersjoe, S.; Nanou, E.; Estrada, M.; Miyakawa, A.; Lagercrantz, H.; El Manira, A.; Lal, M.; Uhlen, P. Na,K-ATPase signal transduction triggers CREB activation and dendritic growth (2009), Proc. Natl. Acad. Sci. USA, 106, 2212-2217.
[Radzyukevich 2009] Radzyukevich, T.L.; Lingrel, J.B.; Heiny, J.A. The cardiac glycoside binding site on the Na,K-ATPase alpha2 isoform plays a role in the dynamic regulation of active transport in skeletal muscle (2009), Proc. Natl. Acad. Sci. USA, 106, 2565-2570.
[Mehter 2009] Mehter, N.S.; Sadowska, G.B.; Malaeb, S.N.; Stonestreet, B.S. Na+, K+-ATPase activity and subunit isoform protein abundance: effects of antenatal glucocorticoids in the frontal cerebral cortex and renal cortex of ovine fetuses (2009), Reprod. Sci., 16, 294-307.
[Pedersen 2010] Pedersen, B.P.; Morth, J.P.; Nissen, P. Structure determination using poorly diffracting membrane-protein crystals: the H+-ATPase and Na+,K+-ATPase case history (2010), Acta Crystallogr. Sect. D, 66, 309-313.
[Chen 2010] Chen, R.J.; Chung, T.Y.; Li, F.Y.; Yang, W.H.; Jinn, T.R.; Tzen, J.T. Steroid-like compounds in Chinese medicines promote blood circulation via inhibition of Na+/K+ -ATPase (2010), Acta Pharmacol. Sin., 31, 696-702.
[Benziane 2009] Benziane, B.; Bjoernholm, M.; Lantier, L.; Viollet, B.; Zierath, J.R.; Chibalin, A.V. AMP-activated protein kinase activator A-769662 is an inhibitor of the Na+-K+-ATPase (2009), Am. J. Physiol. Cell Physiol., 297, C1554-C1566.
[Ochiai 2009] Ochiai, H.; Takeda, K.; Soeda, S.; Tahara, Y.; Takenaka, H.; Abe, K.; Hayashi, Y.; Noguchi, S.; Inoue, M.; Schwarz, S.; Schwarz, W.; Kawamura, M. Epigallocatechin-3-gallate is an inhibitor of Na+, K+-ATPase by favoring the E1 conformation (2009), Biochem. Pharmacol., 78, 1069-1074.
[Takada 2009] Takada, Y.; Matsuo, K.; Ogura, H.; Bai, L.; Toki, A.; Wang, L.; Ando, M.; Kataoka, T. Odoroside A and ouabain inhibit Na+/K+-ATPase and prevent NF-kappaB-inducible protein expression by blocking Na+-dependent amino acid transport (2009), Biochem. Pharmacol., 78, 1157-1166.
[Ribeiro 2009] Ribeiro, C.A.; Leipnitz, G.; Amaral, A.U.; de Bortoli, G.; Seminotti, B.; Wajner, M. Creatine administration prevents Na+,K+-ATPase inhibition induced by intracerebroventricular administration of isovaleric acid in cerebral cortex of young rats (2009), Brain Res., 1262, 81-88.
[Lima 2009] Lima, F.D.; Oliveira, M.S.; Furian, A.F.; Souza, M.A.; Rambo, L.M.; Ribeiro, L.R.; Silva, L.F.; Retamoso, L.T.; Hoffmann, M.S.; Magni, D.V.; Pereira, L.; Fighera, M.R.; Mello, C.F.; Royes, L.F. Adaptation to oxidative challenge induced by chronic physical exercise prevents Na+,K+-ATPase activity inhibition after traumatic brain injury (2009), Brain Res., 1279, 147-155.
[Maiti 2009] Maiti, A.K.; Paul, G.; Maity, B.; Mazumdar, D.; Saha, N.C. Chromium III exposure inhibits brain Na+K+ATPase activity of Clarias batrachus L. involving lipid peroxidation and deficient mitochondrial electron transport chain activity (2009), Bull. Environ. Contam. Toxicol., 83, 479-483.
[Feng 2011] Feng, S.; Chen, W.; Cao, D.; Bian, J.; Gong, F.Y.; Cheng, W.; Cheng, S.; Xu, Q.; Hua, Z.C.; Yin, W. Involvement of Na+, K+-ATPase and its inhibitors in HuR-mediated cytokine mRNA stabilization in lung epithelial cells (2011), Cell. Mol. Life Sci., 68, 109-124.
[Zhang 2010] Zhang, Y.R.; Yuan, Z.Y. Dopamine-mediated inhibition of renal Na+/K+-ATPase in HK-2 cells is reduced by ouabain (2010), Clin. Exp. Pharmacol. Physiol., 37, 613-618.
[Xie 2010] Xie, G.L.; Yan, H.; Lu, Z.F. Inhibition of glucocorticoid-induced changes of Na+, K+-ATPase in rat lens by a glucocorticoid receptor antagonist RU486 (2010), Exp. Eye Res., 91, 544-549.
[Liu 2009] Liu, Y.; Yang, J.; Ren, H.; He, D.; Pascua, A.; Armando, M.I.; Yang, C.; Zhou, L.; Felder, R.A.; Jose, P.A.; Zeng, C. Inhibitory effect of ETB receptor on Na+-K+ ATPase activity by extracellular Ca(2+) entry and Ca(2+) release from the endoplasmic reticulum in renal proximal tubule cells (2009), Hypertens. Res., 32, 846-852.
[Sapia 2010] Sapia, L.; Palomeque, J.; Mattiazzi, A.; Petroff, M.V. Na+/K+-ATPase inhibition by ouabain induces CaMKII-dependent apoptosis in adult rat cardiac myocytes (2010), J. Mol. Cell. Cardiol., 49, 459-468.
[Piacente 2009] Piacente, S.; Masullo, M.; De Neve, N.; Dewelle, J.; Hamed, A.; Kiss, R.; Mijatovic, T. Cardenolides from Pergularia tomentosa display cytotoxic activity resulting from their potent inhibition of Na+/K+-ATPase (2009), J. Nat. Prod., 72, 1087-1091.
[Perez-Gomez 2010] Perez-Gomez, A.; Novelli, A.; Fernandez-Sanchez, M.T. Na+/K+-ATPase inhibitor palytoxin enhances vulnerability of cultured cerebellar neurons to domoic acid via sodium-dependent mechanisms (2010), J. Neurochem., 114, 28-38.
[Yang 2009] Yang, P.; Menter, D.G.; Cartwright, C.; Chan, D.; Dixon, S.; Suraokar, M.; Mendoza, G.; Llansa, N.; Newman, R.A. Oleandrin-mediated inhibition of human tumor cell proliferation: importance of Na,K-ATPase alpha subunits as drug targets (2009), Mol. Cancer Ther., 8, 2319-2328.
[Garcia 2010] Garcia, D.G.; Amorim, L.M.; de Castro Faria, M.V.; Freire, A.S.; Santelli, R.E.; Da Fonseca, C.O.; Quirico-Santos, T.; Burth, P. The anticancer drug perillyl alcohol is a Na/K-ATPase inhibitor (2010), Mol. Cell. Biochem., 345, 29-34.
[Sopjani 2010] Sopjani, M.; Alesutan, I.; Wilmes, J.; Dermaku-Sopjani, M.; Lam, R.S.; Koutsouki, E.; Jakupi, M.; Foeller, M.; Lang, F. Stimulation of Na+/K+ ATPase activity and Na+ coupled glucose transport by beta-catenin (2010), Biochem. Biophys. Res. Commun., 402, 467-470.
[Sopjani 2011] Sopjani, M.; Alesutan, I.; Dermaku-Sopjani, M.; Gu, S.; Zelenak, C.; Munoz, C.; Velic, A.; Foeller, M.; Rosenblatt, K.P.; Kuro-o, M.; Lang, F. Regulation of the Na+/K+ ATPase by Klotho (2011), FEBS Lett., 585, 1759-1764.
[Homareda 2010] Homareda, H. Properties of silkworm Na+/K+-ATPase (2010), J. Biochem., 148, 623-630.
[Teranishi 2010] Teranishi, K.; Kaneko, T. Spatial, cellular, and intracellular localization of Na+/K+-ATPase in the sterically disposed renal tubules of Japanese eel (2010), J. Histochem. Cytochem., 58, 707-719.
[Kristensen 2010] Kristensen, M.; Juel, C. Na+,K+-ATPase Na+ affinity in rat skeletal muscle fiber types (2010), J. Membr. Biol., 234, 35-45.
[Padilla-Benavides 2010] Padilla-Benavides, T.; Roldan, M.L.; Larre, I.; Flores-Benitez, D.; Villegas-Sepulveda, N.; Contreras, R.G.; Cereijido, M.; Shoshani, L. The polarized distribution of Na+,K+-ATPase: role of the interaction between {beta} subunits (2010), Mol. Biol. Cell, 21, 2217-2225.
[Li 2014] Li, J.; Wang, J.; Yang, L.; Chen, Y.; Yang, Z. Changes in plasma osmolality and Na+/K+ ATPase activity of juvenile obscure puffer Takifugu obscurus following salinity challenge (2014), Biochem. Syst. Ecol., 56, 111-117.
[Panin 2014] Panin, L.; Mokrushnikov, P. The action of androgens on Na+,K+-ATPase activity of erythrocyte membranes (2014), Biophysics, 59, 98-104.
[Holm 2015] Holm, R.; Einholm, A.P.; Andersen, J.P.; Vilsen, B. Rescue of Na+ affinity in aspartate 928 mutants of Na+,K+-ATPase by secondary mutation of glutamate 314 (2015), J. Biol. Chem., 290, 9801-9811.
[Galva 2012] Galva, C.; Artigas, P.; Gatto, C. Nuclear Na+/K+-ATPase plays an active role in nucleoplasmic Ca2+ homeostasis (2012), J. Cell Sci., 125, 6137-6147.
[Doganli 2012] Doganli, C.; Kjaer-Sorensen, K.; Knoeckel, C.; Beck, H.C.; Nyengaard, J.R.; Honore, B.; Nissen, P.; Ribera, A.; Oxvig, C.; Lykke-Hartmann, K. The alpha2Na+/K+-ATPase is critical for skeletal and heart muscle function in zebrafish (2012), J. Cell Sci., 125, 6166-6175.
[Petrovic 2013] Petrovic, V.; Colovic, M.; Krstic, D.; Vujacic, A.; Petrovic, S.; Joksic, G.; Bugarcic, A.; Vasic, V. In vitro effects of some gold complexes on Na+/K+ ATPase activity and cell proliferation (2013), J. Inorg. Biochem., 124, 35-41.
[Franca 2013] Franca, J.L.; Pinto, M.R.; Lucena, M.N.; Garcon, D.P.; Valenti, W.C.; McNamara, J.C.; Leone, F.A. Subcellular localization and kinetic characterization of a gill (Na+, K+)-ATPase from the giant freshwater prawn Macrobrachium rosenbergii (2013), J. Membr. Biol., 246, 529-543.
[Leone 2015] Leone, F.A.; Lucena, M.N.; Rezende, L.A.; Garcon, D.P.; Pinto, M.R.; Mantelatto, F.L.; McNamara, J.C. A kinetic characterization of (Na+, K+)-ATPase activity in the gills of the pelagic seabob shrimp Xiphopenaeus kroyeri (Decapoda, Penaeidae) (2015), J. Membr. Biol., 248, 257-272.